# FTH1
Organism: Homo sapiens
Protein name: Ferritin heavy chain

Receptors in cell-cell communication lists:
1. SCARA5 (Scavenger receptor class A member 5): listed by CellPhoneDB v5, ConnectomeDB2025; ligand-receptor; PMID 32907880